Cyclin D1-CDK4/6-RB pathway and crosstalk in breast cancer
CDK4/6 inhibitors in advanced breast cancer, what is beyond?. Amrallah A. Mohammed, et al. Oncol Rev. 2019 Jul 22;13(2):416. PMC6683209, Figure 1

The cyclin D1-CDK4/6-RB pathway and crosstalk in breast cancer.

Possible Homo sapiens genes, matched automatically to the figure's text: TSC2, CDK6, CDK4, CDK2, MTOR, EGFR
